Possible Homo sapiens genes, matched automatically to the figure's text: CARTPT, LRRC15, AZIN2, GADL1, FAP, CEL, GLMN, COL6A1, COL6A2, COL6A3, COL6A5, COL6A6, COL7A1, COL8A1, COL8A2, COL9A1, COL9A2, COL9A3, COL10A1, COL11A1, COL11A2, COL12A1, COL13A1, COL14A1, COL15A1, COL16A1, COL17A1, COL18A1, COL19A1, COL20A1, COL21A1, COL22A1, COL23A1, COL24A1, COL25A1, COL26A1, COL27A1, COL28A1, COL1A1, COL1A2, COL4A1, COL4A2, COL4A3, COL4A4, COL4A5, COL4A6, COL5A1, COL5A2, COL5A3, TGFBR1, TGFBR2, TGFBR3, IL1B, IL1R1, ISLR, PDGFRB, PDGFRA, TBX1

Caption: Major therapeutic strategies targeting cancer‐associated fibroblasts (CAFs). The schematic diagram illustrates several strategies for targeting CAFs that have been tested in preclinical studies and clinical trials. These include the elimination of CAFs (e.g., FAP‐targeted CAR‐T, bispecific antibodies as T cell engagers, and anti‐FAP/LRRC ADC) and reprogramming of CAFs (e.g., reduction of ECM components by suppression of TGF‐β signaling, pathway‐specific inhibition such as IL‐1 and RTKs, and phenotypic conversion to tumor‐suppressive CAFs). ADC, antibody–drug conjugate; CAR, chimeric antigen receptor; FAP, fibroblast activation protein; LRRC15, leucine‐rich‐repeat‐containing protein 15. Created with BioRENDER.com
Paper: Targeting Cancer‐Associated Fibroblasts: Eliminate or Reprogram?. Masaya Yamazaki, et al. Cancer Sci. 2025 Mar;116(3). PMC11875776, F2
Pathway figure: Major therapeutic strategies targeting cancer‐associated fibroblasts (CAFs)
